Organism: Homo sapiens
Category: Metabolite Pathway / Metabolic

Description:
Potassium acetate is a drug that is not metabolized by the human body as determined by current research and biotransformer analysis. Potassium acetate passes through the liver and is then excreted from the body mainly through the kidney.

Proteins:
Solute carrier organic anion transporter family member 1B1 (SLCO1B1, Q9Y6L6)

Compounds and other labels in the diagram:
Liver; Potassium

References:
PMID 29126136, PMID 10358072, PMID 10601278, PMID 10644574

Pathway: Potassium acetate Drug Metabolism (SMP0130496, PW132164)